Regulated entity: CSDE1
Type: protein
Organism: Homo sapiens
Identifier: O75534
Protein name: Cold shock domain-containing protein E1

Curated causal relations that act on it:
FUS (RNA-binding protein FUS) stabilizes CSDE1 by post transcriptional regulation.
  Evidence (PMID 32808651; Homo sapiens, lung cancer cell): These findings demonstrated that LINC00205 facilitates malignant phenotypes in LC by recruiting FUS to stabilize CSDE1, suggesting LINC00205 as a potential target for LC therapy. Subsequent RIP assay con- firmed such prediction, as CSDE1 mRNA was evidently precipitated by anti-FUS (Figure 3A).